Molecular targets of and mechanisms of resistance to major antimalarial drugs

Organism: Plasmodium falciparum 3D7
Source: Malaria Parasite Metabolic Pathways (MPMP)

Proteins in the map:
- Cytb: mal_mito_3 (apocytochrome b (cyb))
- DHODH (EC 1.3.5.2): PF3D7_0603300 (dihydroorotate dehydrogenase)
- DHPS/DHFR (EC 1.5.1.3): PF3D7_0417200 (bifunctional dihydrofolate reductase-thymidylate synthase)
- K13: PF3D7_1343700 (kelch protein K13)
- PfCRT: PF3D7_0709000 (chloroquine resistance transporter)
- PfMDR1 (EC 3.6.3.44): PF3D7_0523000 (multidrug resistance protein 1. MDR1, IP3 receptor)
- PM2 (EC 3.4.23.39): PF3D7_1408000 (plasmepsin II)
- PM3 (EC 3.4.22.-): PF3D7_1115300 (falcipain 2' cysteine proteinase falcipain 2b)

Category: Drug > Resistance
